erythritol biosynthesis II

Organisms with evidence: not recorded in this copy
Source: MetaCyc

Reactions in order:
1. D-erythrose 4-phosphate + H2O => D-erythrose + phosphate (EC 3.1.3.-; RXN-23190)
   no enzyme is linked to this step in the database
2. D-erythrose + NAD(P)H + H+ <=> erythritol + NAD(P)+ (EC 1.1.1.2; RXN-23191)
   enzyme: erythrose reductase, gene not recorded

Identifier: PWY-8373
Pathway class: Erythritol Biosynthesis
Linked pathways: D-erythrose 4-phosphate -> pentose phosphate pathway
Expected taxonomic range: Eukaryota
